Elk3 (MGI:MGI:101762)
Organism: Mus musculus
Type: Gene Ontology causal activity model

Annotated activities:
- Elk3 has DNA binding [direct assay: PMID 12975317]
- Elk3 has DNA-binding transcription factor activity [direct assay: PMID 12975317]
- Elk3 acts causally upstream of or within angiogenesis [mutant phenotype: PMID 12975317]
- Elk3 acts causally upstream of or within wound healing [mutant phenotype: PMID 12975317]
- Elk3 acts causally upstream of or within positive regulation of DNA-templated transcription [direct assay: PMID 20304071]
- Elk3 acts causally upstream of or within negative regulation of DNA-templated transcription [direct assay: PMID 20304071]
- Elk3 acts causally upstream of or within regulation of DNA-templated transcription [direct assay: PMID 12975317]
- Elk3 has sequence-specific DNA binding [direct assay: PMID 20304071]
Other statements:
- Elk3 (located in cytoplasm) [direct assay: PMID 20304071]
- Elk3 (located in nucleus) [direct assay: PMID 12975317]
- Elk3 (located in nucleus) [direct assay: PMID 20304071]